Cell Wall and Capsule (pathway)

ModelSEED model template for archaea, version 6. Each reaction is followed by the functional roles that bring it into a model.

D-mannose-6-phosphate <=> D-fructose-6-phosphate (rxn00559; conditional)
  requires: Mannose-6-phosphate isomerase (EC 5.3.1.8) OR Mannose-6-phosphate isomerase, class I (EC 5.3.1.8)
D-Arabinose5-phosphate <=> D-Ribulose5-phosphate (rxn01117; conditional)
  requires: Arabinose 5-phosphate isomerase (EC 5.3.1.13) OR D-arabinose 5-phosphate isomerase (EC 5.3.1.13)
UDP-glucose + inner core oligosaccharide lipid A <=> UDP + 4 H+ + glucosyl-inner core oligosaccharide lipid A (rxn08618; conditional)
  requires: UDP-glucose:(heptosyl) LPS alpha1,3-glucosyltransferase WaaG (EC 2.4.1.-)
UDP-glucose + glucosyl-inner core oligosaccharide lipid A <=> UDP + galactosyl-glucosyl-inner core oligosaccharide lipid A (rxn08583; conditional)
  requires: Lipopolysaccharide 1,6-galactosyltransferase (EC 2.4.1.-)
UDP-glucose + galactosyl-glucosyl-inner core oligosaccharide lipid A <=> UDP + glucosyl-galactosyl-glucosyl-inner core oligosaccharide lipid A (rxn08619; conditional)
  requires: UDP-glucose:(glucosyl)lipopolysaccharide alpha-1,3-glucosyltransferase WaaO (EC 2.4.1.-) OR Lipopolysaccharide 1,3-galactosyltransferase (EC 2.4.1.44)
UDP-glucose + glucosyl-galactosyl-glucosyl-inner core oligosaccharide lipid A <=> UDP + glucosyl-glucosyl-galactosyl-glucosyl-inner core oligosaccharide lipid A (rxn08620; conditional)
  requires: UDP-galactose:(galactosyl) LPS alpha1,2-galactosyltransferase WaaW (EC 2.4.1.-) OR UDP-glucose:(glucosyl)lipopolysaccharide alpha-1,2-glucosyltransferase (EC 2.4.1.58)
ADP-L-glycero-D-manno-heptose + glucosyl-glucosyl-galactosyl-glucosyl-inner core oligosaccharide lipid A <=> ADP + core oligosaccharide lipid A (rxn08713; conditional)
  requires: Lipopolysaccharide 1,2-N-acetylglucosaminetransferase (EC 2.4.1.56)
ATP + heptosyl-heptosyl-kdo2-lipidA => ADP + 4 H+ + phospho-heptosyl-heptosyl-kdo2-lipidA (rxn08708; conditional)
  requires: Lipopolysaccharide core biosynthesis protein WaaP (EC 2.7.-.-), heptosyl-I-kinase OR Lipopolysaccharide core heptose(I) kinase RfaP
ADP-L-glycero-D-manno-heptose + phospho-heptosyl-heptosyl-kdo2-lipidA <=> ADP + heptosyl-phospho-heptosyl-heptosyl-kdo2-lipidA (rxn08712; conditional)
  requires: Lipopolysaccharide heptosyltransferase III (EC 2.4.1.-) OR Lipopolysaccharide core heptosyltransferase III
ATP + heptosyl-phospho-heptosyl-heptosyl-kdo2-lipidA => ADP + H+ + phospho-heptosyl-phospho-heptosyl-heptosyl-kdo2-lipidA (rxn08709; conditional)
  requires: Lipopolysaccharide core biosynthesis protein RfaY OR Lipopolysaccharide core heptose(II) kinase RfaY
CMP-KDO + phospho-heptosyl-phospho-heptosyl-heptosyl-kdo2-lipidA <=> CMP + H+ + kdo-phospho-heptosyl-phospho-heptosyl-heptosyl-kdo2-lipidA (rxn08954; conditional)
  requires: Lipopolysaccharide core biosynthesis protein RfaZ
3 H+ + kdo2-lipid a + ADP-L-glycero-D-manno-heptose <=> ADP + heptosyl-kdo2-lipidA (rxn08710; conditional)
  requires: Lipopolysaccharide heptosyltransferase I (EC 2.4.1.-) OR Lipopolysaccharide core heptosyltransferase I
45 UDPglucuronate + 45 UDP-N-acetyl-D-galactosamine <=> 45 UDP + 45 UMP + teichuronic acid (GlcA+GalNac, 45 repeating unit) (rxn09996; conditional)
  requires: Putative teichuronic acid biosynthesis glycosyl transferase TuaH AND Teichuronic acid biosynthesis protein TuaF AND Putative teichuronic acid biosynthesis glycosyl transferase TuaC AND Putative N-acetylgalactosaminyl-diphosphoundecaprenol glucuronosyltransferase AND Teichuronic acid biosynthesis protein TuaB AND Teichuronic acid biosynthesis protein TuaE, putative secreted polysaccharide polymerase
45 ATP + 45 D-Alanine + Prenol-45n teichoic acid => 45 PPi + 45 AMP + 90 H+ + Prenol-45n teichoic acid-alanine substituted (rxn10191; conditional)
  requires: D-alanyl transfer protein DltB AND Poly(glycerophosphate chain) D-alanine transfer protein DltD AND D-alanine--poly(phosphoribitol) ligase subunit 2 (EC 6.1.1.13) AND D-alanine--poly(phosphoribitol) ligase subunit 1 (EC 6.1.1.13)
45 UDP-glucose + Prenol-45n teichoic acid <=> 45 UDP + Prenol-45n teichoic acid-glucose substituted (rxn10193; conditional)
  requires: Poly(glycerol-phosphate) alpha-glucosyltransferase (EC 2.4.1.52)
H2O + 30 UDP-glucose + 30 UDP-N-acetyl-D-galactosamine <=> 30 UDP + 30 H+ + 30 UMP + tcam (rxn10197; conditional)
  requires: Minor teichoic acid biosynthesis protein GgaB OR Minor teichoic acid biosynthesis protein GgaA
UDP-glucose + 1,2-Diacyl-sn-glycerol dihexadecanoyl <=> UDP + Monoglucosyl-1,2 dipalmitoylglycerol (rxn10280; conditional)
  requires: diglucosyldiacylglycerol synthase (LTA membrane anchor synthesis)
UDP-glucose + Monoglucosyl-1,2 dipalmitoylglycerol <=> UDP + Diglucosyl-1,2 dipalmitoylglycerol (rxn10271; conditional)
  requires: diglucosyldiacylglycerol synthase (LTA membrane anchor synthesis)
UDP-glucose + 1,2-Diacyl-sn-glycerol ditetradecanoyl <=> UDP + Monoglucosyl-1,2 dimyristoylglycerol (rxn10281; conditional)
  requires: diglucosyldiacylglycerol synthase (LTA membrane anchor synthesis)
UDP-glucose + Monoglucosyl-1,2 dimyristoylglycerol <=> UDP + Diglucosyl-1,2 dimyristoylglycerol (rxn10272; conditional)
  requires: diglucosyldiacylglycerol synthase (LTA membrane anchor synthesis)
UDP-glucose + 1,2-Diacyl-sn-glycerol dioctadecanoyl <=> UDP + Monoglucosyl-1,2 distearoylglycerol (rxn10282; conditional)
  requires: diglucosyldiacylglycerol synthase (LTA membrane anchor synthesis)
UDP-glucose + Monoglucosyl-1,2 distearoylglycerol <=> UDP + Diglucosyl-1,2 distearoylglycerol (rxn10273; conditional)
  requires: diglucosyldiacylglycerol synthase (LTA membrane anchor synthesis)
UDP-glucose + 1,2-Diisoheptadecanoyl-sn-glycerol <=> UDP + Monoglucosyl-1,2 diisoheptadecanoylglycerol (rxn10283; conditional)
  requires: diglucosyldiacylglycerol synthase (LTA membrane anchor synthesis)
UDP-glucose + Monoglucosyl-1,2 diisoheptadecanoylglycerol <=> UDP + Diglucosyl-1,2 diisoheptadecanoylglycerol (rxn10274; conditional)
  requires: diglucosyldiacylglycerol synthase (LTA membrane anchor synthesis)
UDP-glucose + 1,2-Dianteisoheptadecanoyl-sn-glycerol <=> UDP + Monoglucosyl-1,2 dianteisoheptadecanoylglycerol (rxn10284; conditional)
  requires: diglucosyldiacylglycerol synthase (LTA membrane anchor synthesis)
UDP-glucose + Monoglucosyl-1,2 dianteisoheptadecanoylglycerol <=> UDP + Diglucosyl-1,2 dianteisoheptadecanoylglycerol (rxn10275; conditional)
  requires: diglucosyldiacylglycerol synthase (LTA membrane anchor synthesis)
UDP-glucose + 1,2-Diisotetradecanoyl-sn-glycerol <=> UDP + Monoglucosyl-1,2 diisotetradecanoylglycerol (rxn10285; conditional)
  requires: diglucosyldiacylglycerol synthase (LTA membrane anchor synthesis)
UDP-glucose + Monoglucosyl-1,2 diisotetradecanoylglycerol <=> UDP + Diglucosyl-1,2 diisotetradecanoylglycerol (rxn10276; conditional)
  requires: diglucosyldiacylglycerol synthase (LTA membrane anchor synthesis)
UDP-glucose + 1,2-Diisopentadecanoyl-sn-glycerol <=> UDP + Monoglucosyl-1,2 diisopentadecanoylglycerol (rxn10286; conditional)
  requires: diglucosyldiacylglycerol synthase (LTA membrane anchor synthesis)
UDP-glucose + Monoglucosyl-1,2 diisopentadecanoylglycerol <=> UDP + Diglucosyl-1,2 diisopentadecanoylglycerol (rxn10277; conditional)
  requires: diglucosyldiacylglycerol synthase (LTA membrane anchor synthesis)
UDP-glucose + 1,2-Dianteisopentadecanoyl-sn-glycerol <=> UDP + Monoglucosyl-1,2 dianteisopentadecanoylglycerol (rxn10287; conditional)
  requires: diglucosyldiacylglycerol synthase (LTA membrane anchor synthesis)
UDP-glucose + Monoglucosyl-1,2 dianteisopentadecanoylglycerol <=> UDP + Diglucosyl-1,2 dianteisopentadecanoylglycerol (rxn10278; conditional)
  requires: diglucosyldiacylglycerol synthase (LTA membrane anchor synthesis)
UDP-glucose + 1,2-Diisohexadecanoyl-sn-glycerol <=> UDP + Monoglucosyl-1,2 diisohexadecanoylglycerol (rxn10288; conditional)
  requires: diglucosyldiacylglycerol synthase (LTA membrane anchor synthesis)
UDP-glucose + Monoglucosyl-1,2 diisohexadecanoylglycerol <=> UDP + Diglucosyl-1,2 diisohexadecanoylglycerol (rxn10279; conditional)
  requires: diglucosyldiacylglycerol synthase (LTA membrane anchor synthesis)
24 UDP-glucose + Palmitoyllipoteichoic acid (n=24), linked, unsubstituted <=> 24 UDP + Palmitoyllipoteichoic acid (n=24), linked, glucose substituted (rxn10298; conditional)
  requires: Poly(glycerol-phosphate) alpha-glucosyltransferase (EC 2.4.1.52) OR Poly(glycerol-phosphate) alpha-glucosyltransferase GftA (EC 2.4.1.52)
24 UDP-glucose + Myristoyllipoteichoic acid (n=24), linked, unsubstituted <=> 24 UDP + Myristoyllipoteichoic acid (n=24), linked, glucose substituted (rxn10299; conditional)
  requires: Poly(glycerol-phosphate) alpha-glucosyltransferase (EC 2.4.1.52) OR (Poly(glycerol-phosphate) alpha-glucosyltransferase GftA (EC 2.4.1.52) AND Probable poly(Glycerol-phosphate) alpha-glucosyltransferase (EC 2.4.1.52))
24 UDP-glucose + Stearoyllipoteichoic acid (n=24), linked, unsubstituted <=> 24 UDP + Stearoyllipoteichoic acid (n=24), linked, glucose substituted (rxn10300; conditional)
  requires: Poly(glycerol-phosphate) alpha-glucosyltransferase (EC 2.4.1.52) OR (Poly(glycerol-phosphate) alpha-glucosyltransferase GftA (EC 2.4.1.52) AND Probable poly(Glycerol-phosphate) alpha-glucosyltransferase (EC 2.4.1.52))
24 UDP-glucose + Isoheptadecanoyllipoteichoic acid (n=24), linked, unsubstituted <=> 24 UDP + Isoheptadecanoyllipoteichoic acid (n=24), linked, glucose substituted (rxn10301; conditional)
24 UDP-glucose + Anteisoheptadecanoyllipoteichoic acid (n=24), linked, unsubstituted <=> 24 UDP + Anteisoheptadecanoyllipoteichoic acid (n=24), linked, glucose substituted (rxn10302; conditional)
24 UDP-glucose + Isotetradecanoyllipoteichoic acid (n=24), linked, unsubstituted <=> 24 UDP + Isotetradecanoyllipoteichoic acid (n=24), linked, glucose substituted (rxn10303; conditional)
  requires: Poly(glycerol-phosphate) alpha-glucosyltransferase (EC 2.4.1.52) OR (Poly(glycerol-phosphate) alpha-glucosyltransferase GftA (EC 2.4.1.52) AND Probable poly(Glycerol-phosphate) alpha-glucosyltransferase (EC 2.4.1.52))
24 UDP-glucose + Isopentadecanoyllipoteichoic acid (n=24), linked, unsubstituted <=> 24 UDP + Isopentadecanoyllipoteichoic acid (n=24), linked, glucose substituted (rxn10304; conditional)
24 UDP-glucose + Anteisopentadecanoyllipoteichoic acid (n=24), linked, unsubstituted <=> 24 UDP + Anteisopentadecanoyllipoteichoic acid (n=24), linked, glucose substituted (rxn10305; conditional)
24 UDP-glucose + Isohexadecanoyllipoteichoic acid (n=24), linked, unsubstituted <=> 24 UDP + Isohexadecanoyllipoteichoic acid (n=24), linked, glucose substituted (rxn10306; conditional)
  requires: Poly(glycerol-phosphate) alpha-glucosyltransferase (EC 2.4.1.52) OR (Poly(glycerol-phosphate) alpha-glucosyltransferase GftA (EC 2.4.1.52) AND Probable poly(Glycerol-phosphate) alpha-glucosyltransferase (EC 2.4.1.52))
24 ATP + 24 D-Alanine + Palmitoyllipoteichoic acid (n=24), linked, unsubstituted => 24 PPi + 24 AMP + 48 H+ + Palmitoyllipoteichoic acid (n=24), linked, D-alanine substituted (rxn10316; conditional)
  requires: Poly(glycerophosphate chain) D-alanine transfer protein DltD
24 ATP + 24 D-Alanine + Myristoyllipoteichoic acid (n=24), linked, unsubstituted => 24 PPi + 24 AMP + 50 H+ + Myristoyllipoteichoic acid (n=24), linked, D-alanine substituted (rxn10317; conditional)
  requires: Poly(glycerophosphate chain) D-alanine transfer protein DltD
24 ATP + 24 D-Alanine + Stearoyllipoteichoic acid (n=24), linked, unsubstituted => 24 PPi + 24 AMP + 48 H+ + Stearoyllipoteichoic acid (n=24), linked, D-alanine substituted (rxn10318; conditional)
  requires: Poly(glycerophosphate chain) D-alanine transfer protein DltD
24 ATP + 24 D-Alanine + Isoheptadecanoyllipoteichoic acid (n=24), linked, unsubstituted => 24 PPi + 24 AMP + 48 H+ + Isoheptadecanoyllipoteichoic acid (n=24), linked, D-alanine substituted (rxn10319; conditional)
  requires: Poly(glycerophosphate chain) D-alanine transfer protein DltD
24 ATP + 24 D-Alanine + Anteisoheptadecanoyllipoteichoic acid (n=24), linked, unsubstituted => 24 PPi + 24 AMP + 48 H+ + Anteisoheptadecanoyllipoteichoic acid (n=24), linked, D-alanine substituted (rxn10320; conditional)
  requires: Poly(glycerophosphate chain) D-alanine transfer protein DltD
24 ATP + 24 D-Alanine + Isotetradecanoyllipoteichoic acid (n=24), linked, unsubstituted => 24 PPi + 24 AMP + 48 H+ + Isotetradecanoyllipoteichoic acid (n=24), linked, D-alanine substituted (rxn10321; conditional)
  requires: Poly(glycerophosphate chain) D-alanine transfer protein DltD
24 ATP + 24 D-Alanine + Isopentadecanoyllipoteichoic acid (n=24), linked, unsubstituted => 24 PPi + 24 AMP + 48 H+ + Isopentadecanoyllipoteichoic acid (n=24), linked, D-alanine substituted (rxn10322; conditional)
  requires: Poly(glycerophosphate chain) D-alanine transfer protein DltD
24 ATP + 24 D-Alanine + Anteisopentadecanoyllipoteichoic acid (n=24), linked, unsubstituted => 24 PPi + 24 AMP + 47 H+ + Anteisopentadecanoyllipoteichoic acid (n=24), linked, D-alanine substituted (rxn10323; conditional)
  requires: Poly(glycerophosphate chain) D-alanine transfer protein DltD
24 ATP + 24 D-Alanine + Isohexadecanoyllipoteichoic acid (n=24), linked, unsubstituted => 24 PPi + 24 AMP + 48 H+ + Isohexadecanoyllipoteichoic acid (n=24), linked, D-alanine substituted (rxn10324; conditional)
  requires: Poly(glycerophosphate chain) D-alanine transfer protein DltD
H+ [extracellular] + Glucuronate [extracellular] <=> H+ [cytosol] + Glucuronate [cytosol] (rxn05574; conditional)
  requires: Hexuronate transporter
H+ [extracellular] + D-Galacturonate [extracellular] <=> H+ [cytosol] + D-Galacturonate [cytosol] (rxn05673; conditional)
  requires: Hexuronate transporter